Pathway figure: Docking analysis of models for 4-hydroxy-3-methylbut-2-enyl diphosphate reductase and a ferredoxin from Botryococcus braunii, race B
Paper: Docking analysis of models for 4-hydroxy-3-methylbut-2-enyl diphosphate reductase and a ferredoxin from Botryococcus braunii, race B. Hidenobu Uchida, et al. Plant Biotechnol (Tokyo). 2018 Sep 25;35(3):297-301. PMC6879371
